Organism: Homo sapiens
Source: PhosphoSitePlus regulatory sites

Modified sites with a known effect (1):
- K50 acetylation: QDTQVHGkKLFLRFD | function: enzymatic activity, inhibited | process: DNA repair, inhibited | PMID 15175427

Protein: NEIL2 (nei like DNA glycosylase 2)
Protein type: DNA repair, damage; EC 4.2.99.18; Hydrolase; Lyase; Microtubule-binding
UniProt: Q969S2
